N,N-dimethylglycine/sarcosine catabolism electron transfer flavoprotein subunit beta
KEGG ortholog K25961
Symbol: etfB

[Reactions catalysed]
- N,N-Dimethylglycine + 2 Oxidized ferredoxin + H2O <=> Sarcosine + Formaldehyde + 2 Reduced ferredoxin + 2 H+ (R13028)
- Sarcosine + 2 Oxidized ferredoxin + H2O <=> Glycine + Formaldehyde + 2 Reduced ferredoxin + 2 H+ (R13029)

[Pathways]
- Glycine, serine and threonine metabolism (map00260)
- Metabolic pathways (map01100)

[Modules]
- Betaine degradation, bacteria, betaine => pyruvate (M00975)

[Genes in model organisms]
- Pseudomonas aeruginosa PAO1: PA5401

[Cross-references]
- COG: COG2086

[References]
- Yang T et al. Role of N,N-Dimethylglycine and Its Catabolism to Sarcosine in Chromohalobacter salexigens DSM 3043. Appl Environ Microbiol 86:e01186-20 (2020) doi:10.1128/AEM.01186-20
